Pathway: L-isoleucine biosynthesis
Organism: Francisella tularensis subsp. mediasiatica (strain FSC147)

Class: Amino-acid biosynthesis

Sub-pathway: L-isoleucine from 2-oxobutanoate
Step 3 of 4: Dihydroxy-acid dehydratase, gene ilvD (FTM_1218), UniProt B2SH83, EC 4.2.1.9
  (2R)-2,3-dihydroxy-3-methylbutanoate => 3-methyl-2-oxobutanoate + H2O [RHEA:24809]
  (2R,3R)-2,3-dihydroxy-3-methylpentanoate => (S)-3-methyl-2-oxopentanoate + H2O [RHEA:27694]
  Cofactors: [2Fe-2S] cluster, Mg(2+)
  Evidence for the pathway: by sequence model
